# The Cadhesin (CDH) Family (TC 8.A.204)

Transporter Classification Database family. Class 8: Accessory Factors Involved in Transport; subclass 8.A: Auxiliary transport proteins.

The Cadherin (CDH) Family

Cadherins are calcium-dependent cell adhesion proteins (Meigs et al. 2002). They preferentially interact with themselves in a homophilic manner to connect cells; cadherins may contribute to the sorting of heterogeneous cell types. CDH1 (E-canherin) is involved in mechanisms regulating cell-cell adhesions, mobility and proliferation of epithelial cells (Meigs et al. 2002). They have a potent invasive suppressor role and are ligands for integrin alpha-E/beta-7. E-Cad/CTF2 promotes non-amyloidogenic degradation of Abeta precursors and has a strong inhibitory effect on APP C99 and C83 production. It serves as a receptor for Listeria monocytogenes; internalin A (InlA) binds to this protein and promotes uptake of the bacteria. Desmosomes are protein assemblies that mediate cell-cell adhesion and are prevalent in tissues under mechanical stress, such as heart and epithelial tissues (Pasani et al. 2023). These authors characterized the molecular architecture of the desmosomal outer dense plaque (ODP), and a validated model of the desmosomal ODP provided mechanistic insight into the function and assembly of desmosomes in normal and disease states (Pasani et al. 2023).

The function and structure of the mammalian epithelial cell layer is maintained by distinct intercellular adhesion complexes including adherens junctions (AJs), tight junctions, and desmosomes. The AJ is most integral for stabilizing cell-cell adhesion and conserving the structural integrity of epithelial tissues. AJs are comprised of the transmembrane protein E-cadherin and cytoplasmic catenin cofactors (alpha, beta, gamma, and p120-catenin) (Lessey et al. 2022). One organ where malfunction of AJ is a major contributor to disease states is the mammalian intestine. In the intestine, cell-cell adhesion complexes work synergistically to maintain structural integrity and homeostasis of the epithelium and prevent its malfunction. Consequently, when AJ integrity is compromised in the intestinal epithelium, the ensuing homeostatic disruption leads to diseases such as inflammatory bowel disease and colorectal carcinoma. In addition to their function at the plasma membrane, protein components of AJs have nuclear functions and are implicated in regulating gene expression and intracellular signaling. Within the nucleus, AJ proteins interact with transcription factors such as TCF/LEF and Kaiso (ZBTB33), which converge on the canonical Wnt signaling pathway. The multifaceted nature of AJ proteins highlights their complexity in modulating homeostasis and emphasizes the importance of their subcellular localization and expression in the mammalian intestine (Lessey et al. 2022).